AKR1B1
Organism: Homo sapiens
Protein name: Aldo-keto reductase family 1 member B1

Receptors in cell-cell communication lists:
- PTGFR (Prostaglandin F2-alpha receptor): listed by OmniPath ligrecextra